Drug: Meclizine hydrochloride (JAN/USP)
KEGG drug D01317
Also called: Meclizine dihydrochloride monohydrate; Antivert (TN)

[Properties]
- Formula: C25H27ClN2. 2HCl. H2O
- Exact mass: 480.1502
- Mol weight: 481.88

[Efficacy]
- Anti-emetic, H1 receptor antagonist

[Targets]
- HRH1

[Pathways of the targets]
- Neuroactive ligand-receptor interaction (hsa04080)
- Inflammatory mediator regulation of TRP channels (hsa04750)

[Class]
- Anti-allergic agent
- DG01557  Histamine receptor antagonist
- DG01482  Histamine receptor H1 antagonist

[Products]
- MECLIZINE HYDROCHLORIDE (A-S Medication Solutions), MECLIZINE HYDROCHLORIDE (A-S Medication Solutions), MECLIZINE HYDROCHLORIDE (A-S Medication Solutions), MECLIZINE HYDROCHLORIDE (A-S Medication Solutions), MECLIZINE HYDROCHLORIDE (Advanced Rx of Tennessee), MECLIZINE HYDROCHLORIDE (American Health Packaging), MECLIZINE HYDROCHLORIDE (Amneal Pharmaceuticals LLC), MECLIZINE HYDROCHLORIDE (Amneal Pharmaceuticals of New York LLC), MECLIZINE HYDROCHLORIDE (Asclemed USA), MECLIZINE HYDROCHLORIDE (Asclemed USA), MECLIZINE HYDROCHLORIDE (Aurobindo Pharma Limited), MECLIZINE HYDROCHLORIDE (AvPAK), MECLIZINE HYDROCHLORIDE (Bryant Ranch Prepack), MECLIZINE HYDROCHLORIDE (Bryant Ranch Prepack), MECLIZINE HYDROCHLORIDE (Bryant Ranch Prepack), MECLIZINE HYDROCHLORIDE (Bryant Ranch Prepack), MECLIZINE HYDROCHLORIDE (Bryant Ranch Prepack), MECLIZINE HYDROCHLORIDE (Bryant Ranch Prepack), MECLIZINE HYDROCHLORIDE (Bryant Ranch Prepack), MECLIZINE HYDROCHLORIDE (Chartwell RX), MECLIZINE HYDROCHLORIDE (DirectRx), MECLIZINE HYDROCHLORIDE (Direct_Rx), MECLIZINE HYDROCHLORIDE (Epic Pharma LLC), MECLIZINE HYDROCHLORIDE (Jubilant Cadista Pharmacuticals), MECLIZINE HYDROCHLORIDE (Major Pharmaceuticals), MECLIZINE HYDROCHLORIDE (NCS HealthCare of KY), MECLIZINE HYDROCHLORIDE (Northwind Health Company), MECLIZINE HYDROCHLORIDE (Northwind Health Company), MECLIZINE HYDROCHLORIDE (Northwind Health Company), MECLIZINE HYDROCHLORIDE (NuCare Pharmaceuticals), MECLIZINE HYDROCHLORIDE (NuCare Pharmaceuticals), MECLIZINE HYDROCHLORIDE (NuCare Pharmaceuticals), MECLIZINE HYDROCHLORIDE (Preferred Pharmaceuticals), MECLIZINE HYDROCHLORIDE (Proficient Rx LP), MECLIZINE HYDROCHLORIDE (Proficient Rx LP), MECLIZINE HYDROCHLORIDE (Proficient Rx LP), MECLIZINE HYDROCHLORIDE (Proficient Rx LP), MECLIZINE HYDROCHLORIDE (Proficient Rx LP), MECLIZINE HYDROCHLORIDE (QPharma), MECLIZINE HYDROCHLORIDE (QPharma), MECLIZINE HYDROCHLORIDE (Quality Care Products), MECLIZINE HYDROCHLORIDE (REMEDYREPACK), MECLIZINE HYDROCHLORIDE (REMEDYREPACK), MECLIZINE HYDROCHLORIDE (REMEDYREPACK), MECLIZINE HYDROCHLORIDE (Redpharm Drug), MECLIZINE HYDROCHLORIDE (Redpharm Drug), MECLIZINE HYDROCHLORIDE (Rising Pharma Holdings), MECLIZINE HYDROCHLORIDE (St. Mary's Medical Park Pharmacy), MECLIZINE HYDROCHLORIDE (St. Mary's Medical Park Pharmacy), MECLIZINE HYDROCHLORIDE (Zydus Lifesciences Limited), MECLIZINE HYDROCHLORIDE (Zydus Pharmaceuticals (USA)), MECLIZINE HYDROCLORIDE (QPharma)

[Classification]
- Anatomical Therapeutic Chemical (ATC) classification > R RESPIRATORY SYSTEM > R06 ANTIHISTAMINES FOR SYSTEMIC USE > R06A ANTIHISTAMINES FOR SYSTEMIC USE > R06AE Piperazine derivatives > R06AE05 Meclozine
- USP drug classification > Antiemetics > Antiemetics, Other > Meclizine
- Classification of Japanese OTC drugs > Agents for nervous and sensory systems > 06 Antivertigo drugs (incl. motion/morning sickness remedies)
- Risk category of Japanese OTC drugs > Second-class OTC drugs > Inorganic and organic chemicals > Meclizine hydrochloride
- Drug groups > Anti-allergic agent > DG01557  Histamine receptor antagonist > DG01482  Histamine receptor H1 antagonist > DG01106  Meclozine
- Drug classes > Anti-allergic agent > DG01482  Histamine receptor H1 antagonist
- Target-based classification of drugs > G Protein-coupled receptors > Rhodopsin family > Histamine > HRH1

[Comment]
- Meclizine is called Meclozine in INN.
- ATC code: R06AE05
- Chemical structure group: DG01106
- Product (DG01106): D01317<US>

[Cross-references]
- CAS: 31884-77-2
- PubChem: 7848380
- ChEBI: 31805
- LigandBox: D01317
